COVID-19 adverse outcome pathway
Organism: Homo sapiens. WikiPathways WP4891.
Classified as: COVID-19; viral infectious disease; severe acute respiratory syndrome; respiratory system disease pathway; signaling pathway; pulmonary fibrosis

Experimental pathway to investigate overlap of Covid-19 downstream effects and adverse outcome pathways related to lung injury.

Steps of the pathway (the order is not curated; it follows the arrows of the diagram):
1. IL2 is linked to IL2RA (GeneMANIA identified physical interaction)
2. ACE2 modifies AGT (BioGrid 882484; Proteolytic processing; PMID 10969042)
3. IL6 is linked to CCL2 (GeneMANIA predicted interaction)
4. IL6 is linked to IL8 (CXCL8) (GeneMANIA predicted interaction)
5. IL8 (CXCL8) is linked to CCL3 (GeneMANIA predicted interaction)
6. IL8 (CXCL8) is linked to CXCL10 (GeneMANIA predicted interaction)

Also drawn, without a connecting line: IL1B; IL7; CSF3; TMPRSS2; IL10; TNF

Gene products (15): CCL3, TNF, IL2, CSF3, CXCL8, CXCL10, IL6, IL7, IL1B, CCL2, IL10, IL2RA, AGT, TMPRSS2, ACE2

Linked pathways: Positive regulation of leukocyte activation; Toll-like receptor signaling; Cytokines and inflammatory response; LTF danger signal response pathway; Lung fibrosis; SARS-CoV-2 and ACE2 receptor: molecular mechanisms and potential therapeutic target; SARS-CoV-2 and COVID-19 pathway
Diagram labels: Legend; Events related to the adverse outcome pathway for acute respiratory distress associated mortality (AOP:320); MIE (KE:1739) - Binding of S protein to ACE receptor; KE1 (KE:1738) - Enhanced viral entry and gene expression; 15 genes included in the pathway: genes with direct evidence of association to COVID-19 in the Comparative Toxicogenomics Database (https://ctdbase.org); KE2 (KE:1496) - Increased, secretion of proinflammatory and profibrotic mediators; KE3 (KE:1750) - Increase inflammatory immune responses; KE4 (KE:1748) - Increase, the risk of acute respiratory failure; AO (KE:1751) - Increased mortality; KE3; MIE; KE1; KE2
References:
- Nymark P et al. (2018) A Data Fusion Pipeline for Generating and Enriching Adverse Outcome Pathway Descriptions. Toxicol Sci. PMID 29149350
- Donoghue M et al. (2000) A novel angiotensin-converting enzyme-related carboxypeptidase (ACE2) converts angiotensin I to angiotensin 1-9. Circ Res. PMID 10969042
- Labib S et al. (2016) Nano-risk Science: application of toxicogenomics in an adverse outcome pathway framework for risk assessment of multi-walled carbon nanotubes. Part Fibre Toxicol. PMID 26979667